Protein: Brsk1 (BR serine/threonine kinase 1)
Organism: Mus musculus
Source: PhosphoSitePlus regulatory sites
Protein type: EC 2.7.11.1; EC 2.7.11.26; KINASE; Kinase, protein; Protein kinase, CAMK; Protein kinase, Ser/Thr (non-receptor)
UniProt: Q5RJI5

Modified sites with a known effect (1):
- T189 phosphorylation: VGDSLLEtSCGSPHY | domain Pkinase | function: intracellular localization; enzymatic activity, induced | process: cytoskeletal reorganization | protein binding: BRSK1 (induced) | note: activation of Sad kinases in the axon during development;  Sad kinases are required for the survival of cortical neurons; LKB1 phosphorylates Brsk1 and Brsk2. | PMID 17482548; 29698519
